Drug group: Fluvoxamine
KEGG drug group DG00946

Class
  Neuropsychiatric agent
  DG01659  Selective serotonin reuptake inhibitor (SSRI)
  Metabolizing enzyme substrate
  DG01644  CYP2D6 substrate
  Metabolizing enzyme inhibitor
  DG01634  CYP1A2 inhibitor
  DG01643  CYP2C9 inhibitor
  DG01933  CYP2C19 inhibitor
  DG01645  CYP2D6 inhibitor
  DG02852  CYP3A/CYP3A4 inhibitor
  DG01522  CYP3A4 inhibitor

Members
  D07984  Fluvoxamine (INN)
  D00824  Fluvoxamine maleate (JP19/USP)  <JP/US>

Comment
  ATC code: N06AB08
